Cadmium Chloride
Ovis aries, Comparative Toxicogenomics Database, MeSH D019256

Cadmium Chloride results in increased expression of protein:
- HSPA9, ITPR1, VDAC1 (PMID 37385403)

Interactions in context:
- 2-aminoethyl diphenylborinate inhibits the reaction [[Molybdenum co-treated with Cadmium Chloride] results in increased expression of CASP1 mRNA] (PMID 37385403)
- 2-aminoethyl diphenylborinate inhibits the reaction [[Molybdenum co-treated with Cadmium Chloride] results in increased expression of CASP1 protein] (PMID 37385403)
- [Molybdenum co-treated with Cadmium Chloride] results in increased expression of CASP1 mRNA (PMID 37385403)
- [Molybdenum co-treated with Cadmium Chloride] results in increased expression of CASP1 protein (PMID 37385403)
- 2-aminoethyl diphenylborinate inhibits the reaction [[Molybdenum co-treated with Cadmium Chloride] results in increased expression of EIF2AK3 mRNA] (PMID 37385403)
- [Cadmium Chloride co-treated with Molybdenum] results in increased expression of EIF2AK3 mRNA (PMID 37385403)
- 2-aminoethyl diphenylborinate inhibits the reaction [[Molybdenum co-treated with Cadmium Chloride] results in increased expression of ERO1A mRNA] (PMID 37385403)
- [Cadmium Chloride co-treated with Molybdenum] results in increased expression of ERO1A mRNA (PMID 37385403)
- 2-aminoethyl diphenylborinate inhibits the reaction [[Molybdenum co-treated with Cadmium Chloride] results in decreased expression of ERP44 mRNA] (PMID 37385403)
- [Molybdenum co-treated with Cadmium Chloride] results in decreased expression of ERP44 mRNA (PMID 37385403)
- 2-aminoethyl diphenylborinate inhibits the reaction [[Molybdenum co-treated with Cadmium Chloride] results in increased expression of HSPA5 mRNA] (PMID 37385403)
- 2-aminoethyl diphenylborinate inhibits the reaction [[Molybdenum co-treated with Cadmium Chloride] results in increased expression of HSPA5 protein] (PMID 37385403)
- [Molybdenum co-treated with Cadmium Chloride] results in increased expression of HSPA5 mRNA (PMID 37385403)
- Molybdenum promotes the reaction [Cadmium Chloride results in increased expression of HSPA9 protein] (PMID 37385403)
- 2-aminoethyl diphenylborinate inhibits the reaction [[Molybdenum co-treated with Cadmium Chloride] results in increased expression of IL1B mRNA] (PMID 37385403)
- [Molybdenum co-treated with Cadmium Chloride] results in increased expression of IL1B mRNA (PMID 37385403)
- 2-aminoethyl diphenylborinate inhibits the reaction [[Molybdenum co-treated with Cadmium Chloride] results in increased expression of IL6 mRNA] (PMID 37385403)
- 2-aminoethyl diphenylborinate inhibits the reaction [[Molybdenum co-treated with Cadmium Chloride] results in increased expression of IL6 protein] (PMID 37385403)
- [Molybdenum co-treated with Cadmium Chloride] results in increased expression of IL6 mRNA (PMID 37385403)
- [Molybdenum co-treated with Cadmium Chloride] results in increased expression of IL6 protein (PMID 37385403)
- 2-aminoethyl diphenylborinate inhibits the reaction [[Molybdenum co-treated with Cadmium Chloride] results in increased expression of ITPR1 mRNA] (PMID 37385403)
- 2-aminoethyl diphenylborinate inhibits the reaction [[Molybdenum co-treated with Cadmium Chloride] results in increased expression of ITPR1 protein] (PMID 37385403)
- [Molybdenum co-treated with Cadmium Chloride] results in increased expression of ITPR1 mRNA (PMID 37385403)
- 2-aminoethyl diphenylborinate inhibits the reaction [[Molybdenum co-treated with Cadmium Chloride] results in increased secretion of LDHA protein] (PMID 37385403)
- [Molybdenum co-treated with Cadmium Chloride] results in increased secretion of LDHA protein (PMID 37385403)
- 2-aminoethyl diphenylborinate inhibits the reaction [[Molybdenum co-treated with Cadmium Chloride] results in decreased expression of MFN1 mRNA] (PMID 37385403)
- [Molybdenum co-treated with Cadmium Chloride] results in decreased expression of MFN1 mRNA (PMID 37385403)
- 2-aminoethyl diphenylborinate inhibits the reaction [[Molybdenum co-treated with Cadmium Chloride] results in decreased expression of MFN2 mRNA] (PMID 37385403)
- [Molybdenum co-treated with Cadmium Chloride] results in decreased expression of MFN2 mRNA (PMID 37385403)
- 2-aminoethyl diphenylborinate inhibits the reaction [[Molybdenum co-treated with Cadmium Chloride] results in increased expression of NLRP3 mRNA] (PMID 37385403)
- 2-aminoethyl diphenylborinate inhibits the reaction [[Molybdenum co-treated with Cadmium Chloride] results in increased expression of NLRP3 protein] (PMID 37385403)
- [Molybdenum co-treated with Cadmium Chloride] results in increased expression of NLRP3 protein (PMID 37385403)
- 2-aminoethyl diphenylborinate inhibits the reaction [[Molybdenum co-treated with Cadmium Chloride] results in increased expression of TNF mRNA] (PMID 37385403)
- [Molybdenum co-treated with Cadmium Chloride] results in increased expression of TNF mRNA (PMID 37385403)
- 2-aminoethyl diphenylborinate inhibits the reaction [[Molybdenum co-treated with Cadmium Chloride] results in increased expression of VDAC1 mRNA] (PMID 37385403)
- 2-aminoethyl diphenylborinate inhibits the reaction [[Molybdenum co-treated with Cadmium Chloride] results in increased expression of VDAC1 protein] (PMID 37385403)
- [Molybdenum co-treated with Cadmium Chloride] results in increased expression of VDAC1 mRNA (PMID 37385403)

Effects on cell and tissue processes:
- 2-aminoethyl diphenylborinate inhibits the reaction [[Molybdenum co-treated with Cadmium Chloride] affects mitochondria-associated endoplasmic reticulum membrane], in Hepatocytes (PMID 37385403)
- [Molybdenum co-treated with Cadmium Chloride] affects mitochondria-associated endoplasmic reticulum membrane, in Hepatocytes (PMID 37385403)
- 2-aminoethyl diphenylborinate inhibits the reaction [[Molybdenum co-treated with Cadmium Chloride] results in increased positive regulation of nitric oxide biosynthetic process], in Hepatocytes (PMID 37385403)
- [Molybdenum co-treated with Cadmium Chloride] results in increased positive regulation of nitric oxide biosynthetic process, in Hepatocytes (PMID 37385403)
- 2-aminoethyl diphenylborinate inhibits the reaction [[Molybdenum co-treated with Cadmium Chloride] results in increased positive regulation of NLRP3 inflammasome complex assembly], in Hepatocytes (PMID 37385403)
- [Molybdenum co-treated with Cadmium Chloride] results in increased positive regulation of NLRP3 inflammasome complex assembly, in Hepatocytes (PMID 37385403)
